Glycerol degradation via glycerol kinase pathway in Salmonella enteritidis PT4 (strain P125109)

Class: Polyol metabolism

Sub-pathway: sn-glycerol 3-phosphate from glycerol
Step 1 of 1: Glycerol kinase, gene glpK (SEN3876), UniProt B5QXL5, EC 2.7.1.30
  glycerol + ATP = sn-glycerol 3-phosphate + ADP + H(+) [RHEA:21644]
  Regulation: Activity of this regulatory enzyme is affected by several metabolites. Allosterically and non-competitively inhibited by fructose 1,6-bisphosphate (FBP) and unphosphorylated phosphocarrier protein EIIA-Glc (III-Glc), an integral component of the bacterial phosphotransferase (PTS) system.
  Function: Key enzyme in the regulation of glycerol uptake and metabolism. Catalyzes the phosphorylation of glycerol to yield sn-glycerol 3-phosphate.
  Evidence for the pathway: by sequence model

Sub-pathway: glycerone phosphate from sn-glycerol 3-phosphate (anaerobic route)
Step 1 of 1: Anaerobic glycerol-3-phosphate dehydrogenase subunit B, gene glpB (SEN2267), UniProt B5R258, EC 1.1.5.3
  a quinone + sn-glycerol 3-phosphate = dihydroxyacetone phosphate + a quinol [RHEA:18977]
  Cofactors: FMN
  Evidence for the pathway: by sequence model
